Regulator: GLI1 (GLI family zinc finger 1)
Organism: Homo sapiens
Source: CollecTRI2 (part 1 of 2)
Regulator class: DNA-binding transcription factor
Content: signed links from curated resources and from text mining of abstracts (ExTRI2); counts in brackets are statements of an increase or a decrease

Activated targets (275):
- ABCB1: ExTRI2, NTNU Curated (3 up, 0 down); PMID 23423781, 32814794, 35059317, 27662839, 32493277
- ABCC1: ExTRI2 (2 up, 0 down); PMID 36205257, 33440657
- ABCG2: ExTRI2, NTNU Curated (3 up, 1 down); PMID 23423781, 29552151, 28404967, 21625222, 26276718, 22768056
- ABL1: ExTRI2 (2 up, 0 down); PMID 22397755, 28848440
- ACKR3: ExTRI2 (2 up, 0 down); PMID 26413813, 36988340
- ACTA1: ExTRI2 (3 up, 0 down); PMID 27486656, 25140582
- AEBP1: ExTRI2; PMID 26744317
- AKT1 (AKT serine/threonine kinase 1): ExTRI2, TRRUST, NTNU Curated (5 up, 0 down); PMID 23580656, 33658491, 26025205, 34844838, 26859575
- ALDH1A1: ExTRI2; PMID 32509180, 24889938
- AMBN: ExTRI2; PMID 17188245
- ANGPT1: ExTRI2 (2 up, 1 down); PMID 28052321, 34167524, 30453796
- ANGPT4: TFactS; PMID 19095649
- ARRB1: ExTRI2; PMID 30670636
- ARTN: TFactS; PMID 19095649
- ASS1: ExTRI2; PMID 29572896
- ATF4: ExTRI2; PMID 37759400
- BCL2 (BCL2 apoptosis regulator): ExTRI2, TRRUST, TFactS, NTNU Curated, Pavlidis2021, DoRothEA_A (52 up, 6 down); PMID 19074837, 21135115, 14555646, 15520176, 24739390, 19736394, 21940310, 31036756 and 38 more
- BCL2L1: ExTRI2 (3 up, 0 down); PMID 26868908, 24384722, 28945232, 34282785
- BGLAP: ExTRI2; PMID 37837904
- BHLHE41 (basic helix-loop-helix family member e41): ExTRI2, TRRUST, NTNU Curated (3 up, 0 down); PMID 24165159
- BID: ExTRI2; PMID 25253693
- BIRC3: ExTRI2, Pavlidis2021 (12 up, 0 down); PMID 26815504, 26182949
- BMI1: ExTRI2, NTNU Curated (5 up, 1 down); PMID 21685941, 23222817, 33482182, 23436775, 27662839, 21344393, 22992192, 19458072
- BMP1: ExTRI2 (2 up, 0 down); PMID 32766732, 11472891, 33046884
- BMP4: ExTRI2; PMID 34642915, 11472891
- BMP7: ExTRI2; PMID 11472891
- BRCA1 (BRCA1 DNA repair associated): ExTRI2; PMID 21666725
- CA12: ExTRI2; PMID 36230699
- CALR: ExTRI2; PMID 30763062
- CAMK1D: TFactS; PMID 19095649
- CAV1: ExTRI2 (3 up, 0 down); PMID 24454730
- CCN1: TRRUST; PMID 22056874
- CCN2: ExTRI2 (5 up, 0 down); PMID 27486656, 29161312
- CCNB1: ExTRI2; PMID 29441930
- CCND1 (cyclin D1): ExTRI2, SIGNOR, GEREDB, NTNU Curated (28 up, 2 down); PMID 23074268, 19860666, 18524848, 23740243, 24165291, 29081413, 31066230, 22301921 and 27 more
- CCND2: ExTRI2, TFactS, DoRothEA_A (9 up, 0 down); PMID 11719506, 17089004, 21059263, 23791879, 18698484, 19513567, 19860666, 30106753 and 4 more
- CCND3: ExTRI2; PMID 33658491
- CCNL2: ExTRI2; PMID 18241033, 33658491
- CCR2: ExTRI2; PMID 29115520
- CD274: ExTRI2 (4 up, 0 down); PMID 34126195, 38097536, 30703170
- CD44: ExTRI2 (4 up, 0 down); PMID 32430068, 32242101, 24297371, 28565875
- CDC14A: TFactS; PMID 19095649
- CDH2: ExTRI2 (3 up, 0 down); PMID 29416661, 29125483, 19107131
- CDK2: ExTRI2, TRRUST, NTNU Curated (5 up, 1 down); PMID 20647328, 32766732, 32982280, 35051534
- CDK4: ExTRI2 (3 up, 0 down); PMID 33658491, 35933574, 31934916, 8946202
- CLDN2 (claudin 2): TFactS; PMID 19095649
- CLIC4: ExTRI2; PMID 35159339
- CNKSR1: TFactS; PMID 19095649
- COL1A1: ExTRI2; PMID 29414301
- CP: TFactS; PMID 11716497
- CRABP1: ExTRI2 (3 up, 0 down); PMID 32527063
- CTBP2: ExTRI2 (2 up, 0 down); PMID 25686837
- CTNNB1: ExTRI2, GEREDB (6 up, 1 down); PMID 19930158, 19329935, 17901397, 20972463, 29416661, 29844390
- CXCL12: ExTRI2 (3 up, 0 down); PMID 36734208
- CXCL14: TFactS; PMID 19095649
- CXCR4: ExTRI2, TFactS (3 up, 0 down); PMID 18924150, 26413813, 26744317, 20043076
- DKK1: ExTRI2; PMID 16328026, 17035233
- DNER: TFactS; PMID 19095649
- DNMT3A: ExTRI2 (2 up, 0 down); PMID 35226587, 37943795, 22110720
- DRG2: TFactS; PMID 11719506
- EDNRA: ExTRI2; PMID 19107131
- EFNB2: TFactS; PMID 19095649
- EGFR: ExTRI2, GEREDB (5 up, 2 down); PMID 18281251, 34844838, 26386739, 27058323, 29464534
- EIF5A2: ExTRI2 (2 up, 0 down); PMID 26465952
- EPAS1: ExTRI2; PMID 25585786
- EPHB2: ExTRI2; PMID 34844838
- EPO: ExTRI2 (2 up, 1 down); PMID 33812664, 30545903, 34023026
- ERBB2: ExTRI2; PMID 31219615
- ERCC1: ExTRI2 (4 up, 0 down); PMID 22266871
- ERCC2: ExTRI2 (4 up, 0 down); PMID 22266871
- FA2H: TFactS; PMID 19095649
- FADS2: TFactS; PMID 19095649
- FANCD2: ExTRI2; PMID 34380074, 34748904
- FBLIM1: TFactS; PMID 19095649
- FBN2: TFactS; PMID 19095649
- FGF19: NTNU Curated; PMID 18279667
- FGF5 (fibroblast growth factor 5): TFactS; PMID 19095649
- FLT4: ExTRI2 (2 up, 0 down); PMID 31988246, 23336661
- FMO1: TFactS; PMID 19095649, 17873912
- FN1: ExTRI2; PMID 32298032, 27936185
- FOXA2: ExTRI2, TFactS, Pavlidis2021 (7 up, 0 down); PMID 12384550, 9247260, 10433919, 9118802, 31036756, 19513567, 18698484, 22911885 and 1 more
- FOXC2 (forkhead box C2): ExTRI2; PMID 19513567, 18698484
- FOXD1: ExTRI2, TFactS; PMID 12444557, 28286175
- FOXE1: ExTRI2 (4 up, 0 down); PMID 31036756, 15645142, 15367491, 18698484, 15140221
- FOXF1: ExTRI2 (3 up, 0 down); PMID 31036756, 19860666, 28286175, 18698484, 26085809, 27166834, 33328171
- FOXL1: ExTRI2 (3 up, 0 down); PMID 17089004, 31036756, 19860666, 18698484, 19049965
- FOXM1: ExTRI2, TFactS, Pavlidis2021 (12 up, 0 down); PMID 12183437, 31036756, 28148279, 22361633, 24165291, 27863397, 15645142, 25429711 and 7 more
- FOXP3: ExTRI2 (4 up, 0 down); PMID 32509180, 18698484
- FST: ExTRI2, GEREDB, NTNU Curated (2 up, 0 down); PMID 19860666, 18319260
- GADD45A: ExTRI2; PMID 18276799
- GLI1: SIGNOR, NTNU Curated, Pavlidis2021 (3 up, 0 down); PMID 16571352, 19513567, 23928057, 15111393, 21076395
- GLI2: ExTRI2 (9 up, 2 down); PMID 33125874, 24451804, 19158486, 15806168, 21747117, 24962990, 20712011, 23097684 and 7 more
- GLIS1: GEREDB; PMID 12385751
- H19 (H19 imprinted maternally expressed transcript): ExTRI2, TFactS (2 up, 0 down); PMID 11719506, 22361633
- HAS2: ExTRI2, Pavlidis2021 (2 up, 0 down); PMID 23313125
- HDAC1: ExTRI2; PMID 20081843
- HES1 (hes family bHLH transcription factor 1): ExTRI2, TFactS (2 up, 0 down); PMID 19095649, 17873912, 17901397, 34928956
- HEY2: ExTRI2; PMID 21649559
- HGF: ExTRI2; PMID 22964220
- HHIP: ExTRI2, SIGNOR, GEREDB (4 up, 0 down); PMID 16571352, 19860666, 31036756, 22848304, 31362756, 32376693, 22992192, 16391842
- HIF1A: ExTRI2 (7 up, 0 down); PMID 28445928, 38064865, 35603730, 30321514, 23786654, 29237157
- HSD11B1: TFactS; PMID 19095649
- ID4: TFactS; PMID 19095649
- IFITM5: ExTRI2; PMID 23530031
- IGF2: ExTRI2, TFactS (3 up, 0 down); PMID 12444557, 22361633, 25429711
- IGF2BP1: ExTRI2 (2 up, 0 down); PMID 29987229, 24468749
- IGFBP6: ExTRI2, TFactS, GEREDB, NTNU Curated, DoRothEA_A (9 up, 0 down); PMID 11719506, 19736394, 21940310, 23167388
- IL10: ExTRI2; PMID 22956998
- IL1B: ExTRI2; PMID 37691264
- IL6: ExTRI2, NTNU Curated (4 up, 0 down); PMID 23482563, 32999044, 37691264, 25104358
- IL7: ExTRI2 (2 up, 0 down); PMID 32766732, 24739390
- INHBC: ExTRI2; PMID 18698484
- INHBE (inhibin subunit beta E): ExTRI2; PMID 18698484
- INS: ExTRI2, GEREDB; PMID 8216442
- IPO7: ExTRI2; PMID 26085085
- IRS1: ExTRI2; PMID 20857406
- ITGB1: ExTRI2, GEREDB (3 up, 0 down); PMID 19028702, 29933500
- ITIH3: TFactS; PMID 11716497
- ITPR1: ExTRI2 (2 up, 0 down); PMID 34434241
- JAG2 (jagged canonical Notch ligand 2): ExTRI2 (2 up, 0 down); PMID 17089004, 19513567, 19860666, 16880536, 18698484
- JUN: ExTRI2, TRRUST, GEREDB, NTNU Curated (6 up, 0 down); PMID 19219074, 24366538, 22266871
- KDM1A: ExTRI2; PMID 32430068
- KDR: ExTRI2; PMID 34167524, 30453796
- KIT: ExTRI2 (2 up, 0 down); PMID 27793025, 35251038
- KPTN: ExTRI2; PMID 26413813
- KRAS: ExTRI2 (2 up, 0 down); PMID 38225225
- KRT15: ExTRI2; PMID 20050020
- KRT17: ExTRI2 (2 up, 0 down); PMID 24043308, 28342001
- KRT19: ExTRI2; PMID 20050020, 27936185
- KRT20 (keratin 20): ExTRI2; PMID 32708246
- KRT8 (keratin 8): ExTRI2; PMID 32708246
- LCP1: ExTRI2; PMID 26413813
- LGI2: TFactS; PMID 19095649
- LGR5: ExTRI2; PMID 32814764
- LHFPL6: TFactS; PMID 19095649
- LHX2: ExTRI2; PMID 10375510
- MAP2K5: ExTRI2; PMID 34681917
- MAP3K12: TFactS; PMID 19095649
- MAPK7: ExTRI2 (2 up, 0 down); PMID 34681917
- MCMBP: TFactS; PMID 19095649
- MDM2: ExTRI2 (2 up, 0 down); PMID 25262609, 24433772, 31934916
- MEF2C: ExTRI2; PMID 19107131
- MET: ExTRI2; PMID 26859575
- MGMT: ExTRI2, TFactS (3 up, 0 down); PMID 18924150, 29225516, 32721465
- MIR125B1: ExTRI2; PMID 24688313
- MIR144: ExTRI2; PMID 24688313
- MKI67: ExTRI2; PMID 29343518
- MME: ExTRI2; PMID 31721342
- MMP11: ExTRI2 (3 up, 0 down); PMID 21442356
- MMP2: ExTRI2 (11 up, 1 down); PMID 24397700, 32968450, 24792036, 27327035, 36285283, 31930064, 23287320, 33170154 and 1 more
- MMP9: ExTRI2 (18 up, 2 down); PMID 32968450, 24397700, 18410405, 25262609, 27327035, 24915900, 24792036, 31930064 and 6 more
- MR1: TFactS; PMID 19095649
- MUC5AC (mucin 5AC, oligomeric mucus/gel-forming): ExTRI2, TRRUST, NTNU Curated (9 up, 0 down); PMID 20972463, 25166306, 30993217
- MYC: ExTRI2, TFactS (6 up, 4 down); PMID 16299030, 30712329, 23928057, 22848304, 22967421, 25386960, 34642915, 35082167 and 4 more
- MYCL: TFactS; PMID 18924150
- MYCN: ExTRI2, SIGNOR, GEREDB (6 up, 0 down); PMID 19860666, 32766732, 33500560, 30352124, 24451804, 19834598, 33964282, 18068533
- MYF5: ExTRI2, TFactS (5 up, 0 down); PMID 16936075, 11782449, 22987640, 14665669
- MYO15A: TFactS; PMID 11719506
- NANOG: ExTRI2 (6 up, 0 down); PMID 33313950, 30712329, 23029396, 35461314, 35331907, 38020914, 28716052, 28245563 and 1 more
- NBN: ExTRI2 (3 up, 0 down); PMID 32185127, 34113570
- NDRG1: ExTRI2 (2 up, 0 down); PMID 26349604
- NEK2: ExTRI2, Pavlidis2021 (2 up, 0 down); PMID 28035348
- NHLH1: NTNU Curated, Pavlidis2021 (2 up, 0 down); PMID 18231642
- NKX2-1: ExTRI2, GEREDB (3 up, 0 down); PMID 9584120, 19632216
- NKX2-2: ExTRI2 (4 up, 0 down); PMID 21059263, 21775418, 16950124, 20711444, 38223000, 31037465, 34667115
- NKX6-2: ExTRI2; PMID 19632216
- NOS2: ExTRI2; PMID 37784955
- NOS3: ExTRI2; PMID 30453796
- NOX4 (NADPH oxidase 4): ExTRI2; PMID 29237157
- NPDC1: TFactS; PMID 11719506
- NPM1 (nucleophosmin 1): TFactS; PMID 18924150
- NRP2: ExTRI2; PMID 23436775
- NTRK3: TFactS; PMID 19095649
- PAX6: ExTRI2 (2 up, 0 down); PMID 36205257, 21059263, 38223000, 31037465, 35331907
- PDE9A: TFactS; PMID 19095649
- PDGFRA: ExTRI2, TRRUST, GEREDB, NTNU Curated, Pavlidis2021 (9 up, 0 down); PMID 21135115, 15811134, 24886827, 11481486, 22087285, 23029396
- PDGFRB: ExTRI2 (2 up, 0 down); PMID 32567826, 19107131
- PFN1: ExTRI2; PMID 26658865
- PHOX2B: ExTRI2; PMID 32938678
- PIM1: ExTRI2; PMID 31988246
- PLTP: TFactS; PMID 18924150
- PLXDC1: ExTRI2; PMID 26093087
- PLXNA2: TFactS; PMID 19095649
- POMC: ExTRI2, NTNU Curated (3 up, 0 down); PMID 15572433
- POU3F1: ExTRI2; PMID 18698484
- POU5F1: ExTRI2 (3 up, 0 down); PMID 30730955, 30712329, 35461314, 23029396, 35331907, 37846367
- PPP3CA: ExTRI2 (3 up, 0 down); PMID 31969097, 22056874, 32732916
- PRDM8: TFactS; PMID 19095649
- PRKCI: ExTRI2 (2 up, 0 down); PMID 35785194, 23446420
- PRMT1: ExTRI2; PMID 37657666
- PROKR1: TFactS; PMID 19095649
- PROM1: ExTRI2; PMID 32242101, 30321514
- PRPSAP1: TFactS; PMID 18924150
- PTCH1: ExTRI2, TFactS, SIGNOR, NTNU Curated, Pavlidis2021, DoRothEA_A (38 up, 6 down); PMID 11719506, 15087129, 19860666, 16571352, 21076395, 17089004, 31036756, 21059263 and 45 more
- PTCH2: ExTRI2, GEREDB (3 up, 0 down); PMID 19860666, 32766732, 30106753, 24726458, 23567619
- PTGS2: ExTRI2; PMID 27080341
- PTHLH: ExTRI2, NTNU Curated (2 up, 0 down); PMID 12810168, 21189326, 31494183
- PTK2: ExTRI2; PMID 24533083
- PVR: ExTRI2 (3 up, 0 down); PMID 11983699, 34417435
- RASL11B: TFactS; PMID 19095649
- RASSF8 (Ras association domain family member 8): TFactS; PMID 19095649
- RBM24: TFactS; PMID 19095649
- RBPMS: TFactS; PMID 19095649
- REG4: ExTRI2, NTNU Curated, Pavlidis2021 (6 up, 0 down); PMID 21494603, 3084295
- RET: ExTRI2 (2 up, 0 down); PMID 19834598, 9247260, 18381430
- RGS16: TFactS; PMID 18924150
- ROBO1: ExTRI2; PMID 19107131
- ROR2: ExTRI2; PMID 19107131
- RRM2B: TFactS; PMID 19095649
- RSPO2 (R-spondin 2): ExTRI2; PMID 33328171
- RUNX2: ExTRI2, Pavlidis2021 (8 up, 2 down); PMID 23383321, 22361633, 29423016, 19513567, 28670366, 37151880, 18698484, 31960430 and 2 more
- RUNX3: ExTRI2, Pavlidis2021 (2 up, 0 down); PMID 23383321
- S100A1: ExTRI2; PMID 25072505
- S100A11: ExTRI2; PMID 25072505
- S100A14: ExTRI2; PMID 25072505
- S100A2: ExTRI2; PMID 25072505
- S100A4: ExTRI2 (3 up, 0 down); PMID 25072505
- S100A6: ExTRI2; PMID 25072505
- SCARA5: TFactS; PMID 19095649
- SCARB1: TFactS; PMID 19095649
- SEPTIN7: TFactS; PMID 19095649
- SFRP1: ExTRI2, TRRUST, TFactS, NTNU Curated, DoRothEA_A (11 up, 0 down); PMID 19930158, 17035233, 16328026, 17089004, 19513567, 22992192
- SHH: ExTRI2, TFactS, GEREDB (6 up, 1 down); PMID 9247260, 19384336, 16855373, 24962990, 28716052, 23201023, 30272371, 26190144 and 2 more
- SLC19A1: TFactS; PMID 18924150
- SLC25A1: ExTRI2; PMID 37695315
- SLFN12: ExTRI2; PMID 27427984, 28275687, 23520544
- SLITRK6: TFactS; PMID 19095649
- SMO (smoothened, frizzled class receptor): ExTRI2 (4 up, 0 down); PMID 33446260, 30991683, 24962990, 24816261, 21119888, 32268014, 29055107, 35802536 and 3 more
- SMOC2: TFactS; PMID 19095649
- SNAI1: ExTRI2, TFactS, GEREDB (37 up, 0 down); PMID 16158046, 27158358, 36213531, 29872541, 32329192, 29164577, 17914115, 25078145 and 26 more
- SNAI2: ExTRI2 (5 up, 0 down); PMID 36866769, 29416661, 24023301, 25888497
- SOCS3: ExTRI2; PMID 27275540
- SOX13: ExTRI2; PMID 18698484
- SOX14: ExTRI2, NTNU Curated (2 up, 0 down); PMID 20074681
- SOX2: ExTRI2 (6 up, 2 down); PMID 26297432, 30730955, 23222817, 32170113, 29980786, 30712329, 30382189, 32708246 and 5 more
- SP7: ExTRI2; PMID 22493482
- SPAG9: TFactS; PMID 19095649
- SPP1: ExTRI2, TFactS, Pavlidis2021 (13 up, 0 down); PMID 11719506, 19556240, 22361633, 24443799, 22488688, 28030801, 31867100, 38062202 and 1 more
- ST3GAL1: ExTRI2; PMID 33203881
- STAT3: ExTRI2 (2 up, 0 down); PMID 27275540, 23482563
- STAT6: ExTRI2; PMID 31934916
- STEAP4: TFactS; PMID 19095649
- STXBP6: TFactS; PMID 19095649
- SULF2: ExTRI2; PMID 31988246
- TAL1: ExTRI2; PMID 17157160
- TAP1: ExTRI2; PMID 32108992, 33440657
- TBX2: ExTRI2; PMID 18698484
- TERT: ExTRI2, Pavlidis2021 (2 up, 0 down); PMID 24086482
- TIAM1: TFactS; PMID 19095649
- TMEM69: TFactS; PMID 19095649
- TNC: ExTRI2; PMID 32322169
- TNF: ExTRI2; PMID 37691264
- TNMD: TFactS; PMID 19095649
- TRIB2 (tribbles pseudokinase 2): TFactS; PMID 19095649
- TSIX (TSIX transcript, XIST antisense RNA): ExTRI2; PMID 29107559
- TST: TFactS; PMID 18924150
- TTF1: ExTRI2; PMID 9584120
- TWIST1: ExTRI2 (6 up, 0 down); PMID 29908118, 25588661, 25888497
- UCHL3: TFactS; PMID 19095649
- UGT1A1: ExTRI2 (4 up, 0 down); PMID 25477336, 25810373, 27308395, 30763062, 36951168
- ULK1: ExTRI2; PMID 19479712
- USP48: ExTRI2 (3 up, 0 down); PMID 28623188, 35251038
